microRNA: mmu-miR-106b-3p
Species: Mus musculus
Database: miRTarBase
Content: experimentally tested microRNA to target interactions; genes are those of the organism named

Repressed targets with strong evidence (2):
- Cdkn1a (cyclin dependent kinase inhibitor 1A): Luciferase reporter assay, Immunofluorescence, qRT-PCR; PMID 31547867
- Pten (phosphatase and tensin homolog): Luciferase reporter assay, RNA-seq; PMID 32015501
